Possible Homo sapiens genes, matched automatically to the figure's text: CD82, CD69, CD86, CD80

Caption: Ginsenoside CK can enhance the expression of CD69, CD80, and CD86, stimulate the NF-κB and AP-1 inflammatory signaling pathway, and induce macrophages to secrete iNOS and TNF-α to enhance inflammatory response. Conversely, CK can also inhibit the expression of CD82 protein, reducing monocyte differentiation into macrophages to avoid excessive inflammatory responses
Paper: Anticancer Mechanisms of Ginsenoside Compound K: A Review. Yu-Po Lee, et al. Diseases. 2025 May;13(5). PMC12110123, F9
Pathway figure: Ginsenoside CK can enhance the expression of CD69, CD80, and CD86, stimulate the NFKB and AP-1 inflammatory signaling pathway, and induce macrophages to secrete iNOS and TNFA to enhance inflammatory response
